Curated chemical-gene interactions, Comparative Toxicogenomics Database
Organism: Homo sapiens

The compound results in decreased expression of protein:
- CCL11, TGFB1 (PMID 26733986)
- ALOX5 (PMID 23539630)

The compound results in increased expression of mRNA:
- CNR1, IL4 (PMID 17041005)
- OPRM1 (PMID 16434616)

The compound results in increased expression of protein:
- CSF1, IL11, PDGFB (PMID 26733986)

The compound binds to protein:
- CNR2 (PMID 10688601)

Interactions in context:
- the compound inhibits the reaction [CpG ODN 2216 results in increased phosphorylation of AKT1 protein] (PMID 30807757)
- the compound promotes the reaction [CNR2 protein affects the localization of ARRB1 protein] (PMID 31024316)
- the compound promotes the reaction [CNR2 protein affects the localization of ARRB2 protein] (PMID 31024316)
- the compound binds to and results in increased activity of CNR2 protein (PMID 27194477)
- the compound inhibits the reaction [CpG ODN 2216 results in increased expression of IFNA protein] (PMID 30807757)
- the compound inhibits the reaction [[Lipopolysaccharides co-treated with IFNG] results in increased secretion of IL1B] (PMID 12813001)
- the compound inhibits the reaction [[Lipopolysaccharides co-treated with IFNG] results in increased secretion of TNF] (PMID 12813001)
- the compound inhibits the reaction [CpG ODN 2216 results in increased phosphorylation of IKBKG protein] (PMID 30807757)
- the compound inhibits the reaction [Imiquimod results in increased secretion of IL1B protein] (PMID 31383729)
- the compound inhibits the reaction [CpG ODN 2216 results in increased phosphorylation of IRF7 protein] (PMID 30807757)
- AM 281 inhibits the reaction [[the compound co-treated with methanandamide] results in increased phosphorylation of MAPK1 protein] (PMID 17041005)
- [the compound co-treated with methanandamide] results in increased phosphorylation of MAPK1 protein (PMID 17041005)
- the compound inhibits the reaction [CpG ODN 2216 results in increased phosphorylation of RELA protein] (PMID 30807757)
- the compound inhibits the reaction [CpG ODN 2216 results in increased phosphorylation of TBK1 protein] (PMID 30807757)
- the compound inhibits the reaction [CpG ODN 2216 results in increased expression of TNF protein] (PMID 30807757)

Effects on cell and tissue processes:
- [the compound binds to and results in increased activity of CNR2 protein] which results in increased desensitization of G protein-coupled receptor signaling pathway by arrestin, in CHO Cells (PMID 27194477)
- the compound results in decreased leukocyte migration, in Monocytes, Cell Line, Tumor (PMID 23539630)
- the compound results in increased negative regulation of viral translation, in Dendritic Cells (PMID 26733986)
- the compound results in increased positive regulation of endocytosis, in Dendritic Cells (PMID 26733986)

Compound: JHW 015 (MeSH C402944)
